Category: Sarcolemma
Organism: Homo sapiens
Source: UniProt tissue, tissue

Members (4):
ATP2A2, DMD, KRT19, SPTBN4